MNXR121452: (methylsulfanyl)alkanaldoxime N-monooxygenase

Reaction: (Z)-1-(glutathion-S-yl)-N-hydroxy-omega-(methylsulfanyl)heptan-1-imine + an oxidized flavin + 2 H2O = (E)-7-(methylsulfanyl)heptanal oxime + glutathione + a reduced flavin + O2
Not balanced or not checked.
Compounds:
- (Z)-1-(glutathion-S-yl)-N-hydroxy-omega-(methylsulfanyl)heptan-1-imine (MNXM10429; metacycM:CPD-12399), C18H31N4O7S2, charge -1, SMILES CSCCCCCC/C(=N/O)SC[C@H](NC(=O)CC[C@H]([NH3+])C(=O)[O-])C(=O)NCC(=O)[O-]
- an oxidized flavin (MNXM729100; chebi:60531), C12H8N4O2*, charge -1, SMILES [*]N1C2=CC(C)=C(C)C=C2N=C2C(=O)[N-]C(=O)N=C21
- H2O (WATER; mnx:WATER), H2O, charge 0, SMILES [H]O[H]
- (E)-7-(methylsulfanyl)heptanal oxime (MNXM3520; chebi:134683), C8H17NOS, charge 0, SMILES CSCCCCCC/C=N/O
- glutathione (MNXM490899; chebi:57925), C10H16N3O6S, charge -1, SMILES [NH3+][C@@H](CCC(=O)N[C@@H](CS)C(=O)NCC(=O)[O-])C(=O)[O-]
- a reduced flavin (MNXM728238; chebi:62787), C12H11N4O2*, charge 0, SMILES [*]N1C2=CC(C)=C(C)C=C2NC2=C1NC(=O)NC2=O
- O2 (MNXM735438; chebi:15379), O2, charge 0, SMILES O=O
EC numbers: 1.14.14.43 ((methylsulfanyl)alkanaldoxime N-monooxygenase)

The same reaction in each source database:
- MetaCyc RXN-18160: (E)-7-(methyltsulfanyl)heptanal oxime + dioxygen + a reduced [NADPH-hemoprotein reductase] + glutathione => (Z)-1-(glutathion-S-yl)-N-hydroxy-omega-(methylsulfanyl)heptan-1-imine + 2 H2O + an oxidized [NADPH-hemoprotein reductase]
